Membrane-bound transcription factor site-1 protease (MBTPS1, UniProt Q14703)

Organism: Homo sapiens
Cofactors: Calcium
EC: 3.4.21.112

Reactions catalysed
SCAP/SREBF => Sterol regulatory element-binding protein 1 + Sterol regulatory element-binding protein cleavage-activating protein

Function
Catalyzes the first step in the proteolytic activation of the sterol regulatory element-binding proteins (SREBPs). Other known substrates are BDNF and ATF6. Cleaves after hydrophobic or small residues, provided that Arg or Lys is in position P4. Cleaves known substrates after Arg-Ser-Val-Leu (SERBP-2), Arg-His- Leu-Leu (ATF6), Arg-Gly-Leu-Thr (BDNF) and its own propeptide after Arg-Arg-Leu-Leu